Mechanisms by which a high-fat diet (HFD) affects hematopoietic stem cells (HSCs)
The influence of high-fat diet and energy-restricted diet on hematopoietic stem cells: mechanisms and implications. Zhi’an Chen, et al. Front Immunol. 2025;16(NA). PMC12162297, F1

Mechanisms by which a high-fat diet (HFD) affects hematopoietic stem cells (HSCs). (A) HFD induces clustering of lipid rafts (LRs) on the cell membrane, thereby suppressing the transforming growth factor-β (TGF-β)/Smad2/3 signaling pathway, which in turn triggers the exit of HSCs from the quiescent state. (B) Obesity-related chronic inflammation caused by HFD changes the HSC niche. (C) HFD can cause the accumulation of cholesterol in LRs, thereby inducing the myeloid lineage bias of HSCs. (D) HFD promotes the adipogenic differentiation of bone marrow mesenchymal stem cells (BMSCs) by activating the peroxisome proliferator-activated receptor γ(PPARγ) signaling pathway, thereby inhibiting the production of HSCs. (E) HFD leads to alterations in the gut microbiota and the downregulation of related gene expressions detrimental to HSC homeostasis. (Created by Figdraw). *The full names of other abbreviations appearing in Figure: IFN-γ, interferon-γ; IL-1β, interleukin-1β; IL-3, interleukin-3; IL-6, interleukin-6; TLR4, toll-like receptor 4; GM-CSF, granulocyte-macrophage colony-stimulating factor; Ang-1, angiopoietin-1; SDF-1, stromal cell-derived factor-1

Possible Homo sapiens genes, matched automatically to the figure's text: TGFBR1, SMAD2, SMAD3, TLR4, NOTCH1
